Bepotastine besylate (USAN)
KEGG drug D01654
Also called: Bepotastine besilate (JP18); Bepreve (TN); Talion (TN)

## Properties
- Formula: C21H25ClN2O3. C6H6O3S
- Exact mass: 546.1591
- Mol weight: 547.06

## Efficacy
- Antiallergic, Antipruritic, H1 receptor antagonist

## Targets
- HRH1

## Pathways of the targets
- Calcium signaling pathway (hsa04020)
- Neuroactive ligand-receptor interaction (hsa04080)

## Class
- Anti-allergic agent
- DG01557  Histamine receptor antagonist
- DG01482  Histamine receptor H1 antagonist
- Dermatological agent
- DG03243  Atopic dermatitis agent

## Classification
- USP drug classification > Ophthalmic Agents > Ophthalmic Anti-allergy Agents > Antihistamine and Mast Cell Stabilizer > Bepotastine
- Therapeutic category of drugs in Japan > 4  Agents affecting cellular function > 44  Allergic agents > 449  Miscellaneous > 4490  Miscellaneous
- Risk category of Japanese OTC drugs > Second-class OTC drugs > Inorganic and organic chemicals > Bepotastine
- Drug groups > Anti-allergic agent > DG01557  Histamine receptor antagonist > DG01482  Histamine receptor H1 antagonist > DG01327  Bepotastine
- Drug groups > Dermatological agent > DG03243  Atopic dermatitis agent
- Drug classes > Anti-allergic agent > DG01482  Histamine receptor H1 antagonist
- Drug classes > Dermatological agent > DG03243  Atopic dermatitis agent
- Target-based classification of drugs > G Protein-coupled receptors > Rhodopsin family > Histamine > HRH1
- Drugs listed in the Japanese Pharmacopoeia > Chemicals
- New drug approvals in the USA [br08319.html] > New molecular entities and new therapeutic biological products
- New drug approvals in Japan [br08318.html] > Drugs with new active ingredients
- New drug approvals in the USA, Europe and Japan [br08328.html] > Approval dates by FDA, EMA and PMDA
- Rx-to-OTC switch list in Japan [br08314.html]

## Comment
- Therapeutic category: 4490
- Chemical structure group: DG01327
- Product (DG01327): D01654<JP/US>

## Cross-references
- CAS: 190786-44-8
- PubChem: 7848717
- ChEBI: 31281
- LigandBox: D01654
- NIKKAJI: J835.189I
